Dbi (MGI:MGI:94865)
GO-CAM causal activity model. Organism: Mus musculus.

Annotated activities:
- Dbi acts causally upstream of or within hair follicle development (results in development of coat hair follicle) [mutant phenotype: PMID 16902415]
- Dbi acts causally upstream of or within skin development (results in development of pilosebaceous gland) [mutant phenotype: PMID 16902415]
- Dbi acts causally upstream of or within regulation of synaptic transmission, GABAergic [sequence orthology: GO_REF:0000008]
- Dbi acts causally upstream of or within long-term synaptic potentiation [direct assay: PMID 17150371]
- Dbi acts causally upstream of or within behavioral fear response [direct assay: PMID 17150371]
- Dbi acts causally upstream of or within learning or memory [direct assay: PMID 17150371]
- Dbi acts causally upstream of or within triglyceride metabolic process (occurs in coat hair follicle) [mutant phenotype: PMID 16902415]
- Dbi acts causally upstream of or within lateral ventricle development [direct assay: PMID 17150371]
Other statements:
- Dbi (located in extracellular region) [sequence orthology: GO_REF:0000008]
- Dbi (located in mitochondrion (part of brain)) [high throughput direct assay: PMID 14651853]
- Dbi (located in mitochondrion (part of heart)) [high throughput direct assay: PMID 14651853]
- Dbi (located in mitochondrion (part of liver)) [high throughput direct assay: PMID 14651853]
- Dbi (located in mitochondrion (part of metanephros)) [high throughput direct assay: PMID 14651853]
- Dbi (located in synaptic vesicle) [sequence orthology: GO_REF:0000008]